MNXR115856: (R)-2-hydroxyacyl-CoA dehydratase activating ATPase

Reaction: FMNH2 + 2 ATP + [4Fe-4S](2+) cluster + 2 H2O = [4Fe-4S](1+) cluster + H(+) + 2 ADP + FMNH(.) + 2 phosphate
Mass and charge balanced.
Compounds:
- FMNH2 (MNXM1107623; chebi:57618), C17H21N4O9P, charge -2, SMILES CC1=C(C)C=C2C(=C1)NC1=C(NC(=O)NC1=O)N2C[C@H](O)[C@H](O)[C@H](O)COP(=O)([O-])[O-]
- ATP (MNXM3; chebi:30616), C10H12N5O13P3, charge -4, SMILES NC1=NC=NC2=C1N=CN2[C@@H]1O[C@H](COP(=O)([O-])OP(=O)([O-])OP(=O)([O-])[O-])[C@@H](O)[C@H]1O
- [4Fe-4S](2+) cluster (MNXM732007; chebi:33722), H4Fe4S4, charge 2, SMILES [H]S12[Fe]3S4([H])[Fe]1S1([H])[Fe+]2S3([H])[Fe+]41
- H2O (WATER; mnx:WATER), H2O, charge 0, SMILES [H]O[H]
- [4Fe-4S](1+) cluster (MNXM18980; chebi:33723), H4Fe4S4, charge 1, SMILES [H]S12[Fe]3S4([H])[Fe]1S1([H])[Fe]2S3([H])[Fe+]41
- H(+) (MNXM1; mnx:PROTON), H, charge 1, SMILES [H+]
- ADP (MNXM40333; chebi:456216), C10H12N5O10P2, charge -3, SMILES NC1=NC=NC2=C1N=CN2[C@@H]1O[C@H](COP(=O)([O-])OP(=O)([O-])[O-])[C@@H](O)[C@H]1O
- FMNH(.) (MNXM731823; chebi:50528), C17H22N4O9P, charge 0, SMILES CC1=C(C)C=C2C(=C1)[N]C1=C(NC(=O)NC1=O)N2C[C@H](O)[C@H](O)[C@H](O)COP(=O)(O)O
- phosphate (MNXM9; chebi:43474), HO4P, charge -2, SMILES [H]OP(=O)([O-])[O-]
EC numbers: 5.6.1.9 ((R)-2-hydroxyacyl-CoA dehydratase activating ATPase)

The same reaction in each source database:
- MetaCyc EICOMP-RXN: a reduced flavodoxin + an inactive lactoyl-CoA dehydratase + 2 ATP + 2 H2O => a flavodoxin semiquinone + a lactoyl-CoA dehydratase + 2 ADP + 2 phosphate + 3 H+
- MetaCyc RXN-19890: a reduced flavodoxin + an inactive (R)-2-hydroxyisocaproyl-CoA dehydratase + 2 ATP + 2 H2O => a flavodoxin semiquinone + an active (R)-2-hydroxyisocaproyl-CoA dehydratase + 2 ADP + 2 phosphate + 3 H+
- MetaCyc RXN-19891: a reduced flavodoxin + an inactive (R)-2-hydroxyglutaryl-CoA dehydratase + 2 ATP + 2 H2O => a flavodoxin semiquinone + an active (R)-2-hydroxyglutaryl-CoA dehydratase + 2 ADP + 2 phosphate + 3 H+
- MetaCyc RXN-19892: a reduced flavodoxin + an inactive (R)-phenyllactoyl-CoA dehydratase + 2 ATP + 2 H2O => a flavodoxin semiquinone + an active (R)-phenyllactoyl-CoA dehydratase + 2 ADP + 2 phosphate + 3 H+
- MetaCyc RXN-19894: a reduced flavodoxin + an inactive (R)-2-hydroxyacyl-CoA dehydratase + 2 ATP + 2 H2O => a flavodoxin semiquinone + an active (R)-2-hydroxyacyl-CoA dehydratase + 2 ADP + 2 phosphate + 3 H+
